alpha-Neup5Ac-(2->3)-beta-D-Galp-(1->3)-beta-D-GalpNAc-(1->4)-[alpha-Neup5Ac-(2->8)-alpha-Neup5Ac-(2->8)-alpha-Neup5Ac-(2->3)]-beta-D-Galp-(1->4)-beta-D-Glcp-(1<->1')-Cer (Homo sapiens): relations recorded in Recon X
The pairs below are inferred automatically from reactions and complexes. Any citations are for those, not for the pair itself.

alpha-Neup5Ac-(2->3)-beta-D-Galp-(1->3)-beta-D-GalpNAc-(1->4)-[alpha-Neup5Ac-(2->8)-alpha-Neup5Ac-(2->8)-alpha-Neup5Ac-(2->3)]-beta-D-Galp-(1->4)-beta-D-Glcp-(1<->1')-Cer is produced from CMP-N-acetyl-beta-neuraminate(2-); beta-Gal-(1->3)-beta-GalNAc-(1->4)-[alpha-Neu5Ac-(2->8)-alpha-Neu5Ac-(2->8)-alpha-Neu5Ac-(2->3)]-beta-Gal-(1->4)-beta-Glc-(1<->1')-Cer.
alpha-Neup5Ac-(2->3)-beta-D-Galp-(1->3)-beta-D-GalpNAc-(1->4)-[alpha-Neup5Ac-(2->8)-alpha-Neup5Ac-(2->8)-alpha-Neup5Ac-(2->3)]-beta-D-Galp-(1->4)-beta-D-Glcp-(1<->1')-Cer is used to produce cytidine 5'-monophosphate(2-) [PMID 9199191].
alpha-Neup5Ac-(2->3)-beta-D-Galp-(1->3)-beta-D-GalpNAc-(1->4)-[alpha-Neup5Ac-(2->8)-alpha-Neup5Ac-(2->8)-alpha-Neup5Ac-(2->3)]-beta-D-Galp-(1->4)-beta-D-Glcp-(1<->1')-Cer reacts with CMP-N-acetyl-beta-neuraminate(2-) [PMID 9199191].